# Etrasimod (USAN)
KEGG drug D10930

## Properties
* Formula: C26H26F3NO3
* Exact mass: 457.1865
* Mol weight: 457.48

## Efficacy
* Anti-inflammatory disease, Sphingosine-1-phosphate receptor modulator

## Targets
* S1PR1
* S1PR4
* S1PR5

## Pathways of the targets
* Sphingolipid signaling pathway (hsa04071)
* Neuroactive ligand-receptor interaction (hsa04080)
* Efferocytosis (hsa04148)

## Metabolism
* Enzyme: CYP2C8, CYP2C9, CYP3A4, UGT; CYP2C19, CYP2J2

## Class
* Metabolizing enzyme substrate
* DG02918  CYP2C8 substrate
* DG01642  CYP2C9 substrate
* DG01639  CYP2C19 substrate
* DG02954  CYP2J2 substrate
* DG01633  CYP3A/CYP3A4 substrate
* DG02913  CYP3A4 substrate
* DG02924  UGT substrate

## Classification
* Anatomical Therapeutic Chemical (ATC) classification > L ANTINEOPLASTIC AND IMMUNOMODULATING AGENTS > L04 IMMUNOSUPPRESSANTS > L04A IMMUNOSUPPRESSANTS > L04AE Sphingosine-1-phosphate (S1P) receptor modulators > L04AE05 Etrasimod
* Drug groups > Metabolizing enzyme substrate > DG02918  CYP2C8 substrate > DG02444  Etrasimod
* Drug groups > Metabolizing enzyme substrate > DG01642  CYP2C9 substrate > DG02444  Etrasimod
* Drug groups > Metabolizing enzyme substrate > DG01639  CYP2C19 substrate > DG02444  Etrasimod
* Drug groups > Metabolizing enzyme substrate > DG02954  CYP2J2 substrate > DG02444  Etrasimod
* Drug groups > Metabolizing enzyme substrate > DG01633  CYP3A/CYP3A4 substrate > DG02913  CYP3A4 substrate > DG02444  Etrasimod
* Drug groups > Metabolizing enzyme substrate > DG02924  UGT substrate > DG02444  Etrasimod
* Target-based classification of drugs > G Protein-coupled receptors > Rhodopsin family > Sphingolipid > S1PR1
* Target-based classification of drugs > G Protein-coupled receptors > Rhodopsin family > Sphingolipid > S1PR4
* Target-based classification of drugs > G Protein-coupled receptors > Rhodopsin family > Sphingolipid > S1PR5
* Drug metabolizing enzymes and transporters [br08309.html] > Drug metabolizing enzymes

## Comment
* Treatment of autoimmune and inflammatory disease
* ATC code: L04AE05
* Chemical structure group: DG02444
* Product (DG02444): D10931<JP/US>

## Cross-references
* CAS: 1206123-37-6
* PubChem: 342581787
* ChEBI: 229230
